Oxidative stress response
Organism: Bos taurus. WikiPathways WP1050.
This pathway was inferred from Homo sapiens pathway WP408 with a 90.0% conversion rate.
Classified as: oxidative stress response pathway

Oxidative stress represents an imbalance between the production and manifestation of reactive oxygen species and a biological system's ability to readily detoxify the reactive intermediates or to repair the resulting damage. Disturbances in the normal redox state of tissues can cause toxic effects through the production of peroxides and free radicals that damage all components of the cell, including proteins, lipids, and DNA. Some reactive oxidative species can even act as messengers through a phenomenon called redox signaling.
In humans, oxidative stress is involved in many diseases. Examples include Sickle Cell Disease,[1] atherosclerosis, Parkinson's disease, heart failure, myocardial infarction, Alzheimer's disease, Schizophrenia, Bipolar disorder, fragile X syndrome[2] and chronic fatigue syndrome, but short-term oxidative stress may also be important in prevention of aging by induction of a process named mitohormesis.[3] Reactive oxygen species can be beneficial, as they are used by the immune system as a way to attack and kill pathogens.
Source: Wikipedia

Steps of the pathway (the order is not curated; it follows the arrows of the diagram):
1. Reactive Oxygen Species leads to Adaptive response
2. Reactive Oxygen Species leads to (MAPK10, MAPK14)
3. Adaptive response leads to Activation
4. Adaptive response leads to Repression of ROS- producing systems
5. Activation leads to (SP1, NFKB1, NFE2L2)
6. Activation leads to (FOS, JUNB)
7. (SP1, NFKB1, NFE2L2) leads to (HMOX1, GPX1, GPX3, UGT1A6, NQO1)
8. (FOS, JUNB) leads to (SP1, NFKB1, NFE2L2) (dashed line)
9. (FOS, JUNB) leads to (HMOX1, GPX1, GPX3, UGT1A6, NQO1) (dashed line)
10. Repression of ROS- producing systems leads to NFIX
11. Repression of ROS- producing systems leads to (CYBA, XDH, MAOA)
12. NFIX leads to CYP1A1
13. (MAPK10, MAPK14) leads to Activation

Also drawn, without a connecting line: (MT1X, GCLC, TXNRD2, CAT, TXNRD1, TXN2); (MGST1, SOD2, GSTT1, ECSOD (SOD3), GSR, SOD1); NOX4

Gene products (29): MGST1, SP1, SOD2, NFKB1, NFIX, MAPK10, NFE2L2, GCLC, HMOX1, MAPK14, CYBA, TXNRD2, FOS, CAT, CYP1A1, JUNB, GSTT1, SOD3, GPX1, NOX4, XDH, TXNRD1, GPX3, UGT1A6, MAOA, GSR, TXN2, NQO1, SOD1

Small molecules: Reactive Oxygen Species (CHEBI:26523)

Diagram labels: Stress-regulated MAP kinase; Immediate-early gene induction; TF activation; Inhibition of oxidases; TF inhibition; Repression; Induction of antioxidant genes
Notes on components:
- CYBA: Probe set ID: u18729
References:
- Morel Y et al. (1999) Repression of gene expression by oxidative stress. Biochem J. PMID 10477257